MNXR195674: dihydroflavonol,2-oxoglutarate:oxygen oxidoreductase

Reaction: 2-oxoglutarate + (2R,3R)-dihydroquercetin + O2 = CO2 + H(+) + succinate + quercetin + H2O
Mass and charge balanced.
Compounds:
- 2-oxoglutarate (MNXM1368744; chebi:16810), C5H4O5, charge -2, SMILES O=C([O-])CCC(=O)C(=O)[O-]
- (2R,3R)-dihydroquercetin (MNXM1370060; chebi:17948), C15H12O7, charge 0, SMILES O=C1C2=C(O)C=C(O)C=C2O[C@H](C2=CC=C(O)C(O)=C2)[C@H]1O
- O2 (MNXM735438; chebi:15379), O2, charge 0, SMILES O=O
- CO2 (MNXM13; chebi:16526), CO2, charge 0, SMILES O=C=O
- H(+) (MNXM1; mnx:PROTON), H, charge 1, SMILES [H+]
- succinate (MNXM25; chebi:30031), C4H4O4, charge -2, SMILES O=C([O-])CCC(=O)[O-]
- quercetin (MNXM620; chebi:57694), C15H9O7, charge -1, SMILES O=C1C(O)=C(C2=CC(O)=C(O)C=C2)OC2=C1C(O)=CC([O-])=C2
- H2O (WATER; mnx:WATER), H2O, charge 0, SMILES [H]O[H]
EC numbers: 1.14.11.23 (Transferred entry: 1.14.20.6); 1.14.20.6 (flavonol synthase)

The same reaction in each source database:
- KEGG R02160 (dihydroflavonol,2-oxoglutarate:oxygen oxidoreductase): Taxifolin + 2-Oxoglutarate + Oxygen <=> Quercetin + Succinate + CO2 + H2O
- MetaCyc RXN-527: (+)-taxifolin + 2-oxoglutarate + dioxygen => quercetin + succinate + CO2 + H2O
- Rhea 61136: (2R,3R)-dihydroquercetin + 2-oxoglutarate + O2 = quercetin + succinate + CO2 + H2O + H(+)
- ModelSEED rxn01559 (dihydroflavonol,2-oxoglutarate:oxygen oxidoreductase; R02160): O2 + 2-Oxoglutarate + Taxifolin = H2O + CO2 + Succinate + H+ + Quercetin
- ModelSEED rxn28308 (RXN-527.r; dihydroflavonol,2-oxoglutarate:oxygen oxidoreductase): O2 + 2-Oxoglutarate + Taxifolin = H2O + CO2 + Succinate + H+ + Quercetin
